MNXR172218: penicillopepsin

Reaction: N-Acetyl-Ala-Ala-Lys (MNXM1099695) + p-Nitrophenylalanyl-Ala-amide (MNXM1099697) = N-Acetyl-Ala-Ala-Lys-p-nitrophenylalanyl-Ala-amide (MNXM1099700) + H2O (WATER)
Not balanced or not checked.
EC numbers: 3.4.23.20 (penicillopepsin)

The same reaction in each source database:
- SABIO-RK 14332: H2O + N-Acetyl-Ala-Ala-Lys-p-nitrophenylalanyl-Ala-amide = N-Acetyl-Ala-Ala-Lys + p-Nitrophenylalanyl-Ala-amide
